Organism: Postia placenta (strain ATCC 44394 / Madison 698-R) (Brown rot fungus) (Poria monticola)

Member: Cytochrome P450 monooxygenase 41, gene CYP041, UniProt F1SY49, EC 1.-.-.-
  Cofactors: heme
  Location: Membrane; Single-pass membrane protein
  Function: Cytochrome P450 monooxygenase that is able to use 3,5-dimethoxy-trans-stilbene and 3,5,4'-trimethoxy-trans-stilbene as substrates for oxidation.
  Evidence for the pathway: curator inference
Member: Cytochrome P450 monooxygenase 45, gene CYP045, UniProt F1SY52, EC 1.-.-.-
  Cofactors: heme
  Location: Membrane; Single-pass membrane protein
  Function: Cytochrome P450 monooxygenase that is able to use trans-stilbene as a substrate for oxidation.
  Evidence for the pathway: curator inference
Member: Cytochrome P450 monooxygenase 58, gene CYP058, UniProt F1SY62, EC 1.-.-.-
  Cofactors: heme
  Location: Membrane; Multi-pass membrane protein
  Function: Cytochrome P450 monooxygenase that is able to use delta(6)-protoilludene as a substrate to produce delta(6)-protoilludene-8-ol.
  Evidence for the pathway: curator inference
Member: Cytochrome P450 monooxygenase 64, gene CYP064, UniProt F1SY66, EC 1.-.-.-
  Cofactors: heme
  Location: Membrane; Single-pass membrane protein
  Function: Cytochrome P450 monooxygenase that is able to use 4-ethoxybenzoic acid as a substrate for oxidation.
  Evidence for the pathway: curator inference
Member: Cytochrome P450 monooxygenase 67, gene CYP067, UniProt F1SY68, EC 1.-.-.-
  Cofactors: heme
  Location: Membrane; Single-pass membrane protein
  Function: Cytochrome P450 monooxygenase that is able to use delta(6)-protoilludene as a substrate to produce delta(6)-protoilludene-5-ol.
  Evidence for the pathway: curator inference
Member: Cytochrome P450 monooxygenase 69, gene CYP069, UniProt F1SY70, EC 1.-.-.-
  Cofactors: heme
  Location: Membrane; Single-pass membrane protein
  Function: Cytochrome P450 monooxygenase that is able to use 4-ethoxybenzoic acid as a substrate for oxidation.
  Evidence for the pathway: curator inference
Member: Cytochrome P450 monooxygenase 71, gene CYP071, UniProt F1SY71, EC 1.-.-.-
  Cofactors: heme
  Location: Membrane; Single-pass membrane protein
  Function: Cytochrome P450 monooxygenase that is able to use dehydroabietic acid and testosterone as substrates for oxidation, suggesting that the natural substrate(s) may be structurally related to steroid compounds.
  Evidence for the pathway: curator inference
Member: Cytochrome P450 monooxygenase 74, gene CYP074, UniProt F1SY73, EC 1.-.-.-
  Cofactors: heme
  Location: Membrane; Single-pass membrane protein
  Function: Cytochrome P450 monooxygenase that is able to use 3,5-dimethoxy-trans-stilbene and 3,5,4'-trimethoxy-trans-stilbene as substrates for oxidation.
  Evidence for the pathway: curator inference
Member: Cytochrome P450 monooxygenase 75, gene CYP075, UniProt F1SY74, EC 1.-.-.-
  Cofactors: heme
  Location: Membrane; Multi-pass membrane protein
  Function: Cytochrome P450 monooxygenase that is able to use carbazole and 3,5,4'-trimethoxy-trans-stilbene as substrates for oxidation.
  Evidence for the pathway: curator inference
Member: Cytochrome P450 monooxygenase 79, gene CYP079, UniProt F1SY75, EC 1.-.-.-
  Cofactors: heme
  Location: Membrane; Single-pass membrane protein
  Function: Cytochrome P450 monooxygenase that is able to use dehydroabietic acid as a substrate for oxidation.
  Evidence for the pathway: curator inference
Member: Cytochrome P450 monooxygenase 81, gene CYP081, UniProt F1SY77, EC 1.-.-.-
  Cofactors: heme
  Location: Membrane; Multi-pass membrane protein
  Function: Cytochrome P450 monooxygenase that is able to use dehydroabietic acid as a substrate for oxidation.
  Evidence for the pathway: curator inference
Member: Cytochrome P450 monooxygenase 88, gene CYP088, UniProt F1SY82, EC 1.-.-.-
  Cofactors: heme
  Location: Membrane; Single-pass membrane protein
  Function: Cytochrome P450 monooxygenase that is able to use 4-ethoxybenzoic acid as a substrate for oxidation.
  Evidence for the pathway: curator inference
Member: Cytochrome P450 monooxygenase 89, gene CYP089, UniProt F1SY83, EC 1.-.-.-
  Cofactors: heme
  Location: Membrane; Single-pass membrane protein
  Function: Cytochrome P450 monooxygenase that is able to use trans-stilbene as a substrate for oxidation.
  Evidence for the pathway: curator inference
Member: Cytochrome P450 monooxygenase 91, gene CYP091, UniProt F1SY85, EC 1.-.-.-
  Cofactors: heme
  Function: Cytochrome P450 monooxygenase that is able to use dehydroabietic acid as a substrate for oxidation.
  Evidence for the pathway: curator inference
Member: Cytochrome P450 monooxygenase 98, gene CYP098, UniProt F1SY91, EC 1.-.-.-
  Cofactors: heme
  Location: Membrane; Single-pass membrane protein
  Function: Cytochrome P450 monooxygenase that is able to use pyrene, phenanthrene, 3,5-dimethoxy-trans-stilbene and 3,5,4'-trimethoxy-trans-stilbene as substrates for oxidation.
  Evidence for the pathway: curator inference
Member: Cytochrome P450 monooxygenase 103, gene CYP103, UniProt F1SY95, EC 1.-.-.-
  Cofactors: heme
  Location: Membrane; Multi-pass membrane protein
  Function: Cytochrome P450 monooxygenase that is able to use testosterone as a substrate for oxidation.
  Evidence for the pathway: curator inference
Member: Cytochrome P450 monooxygenase 105, gene CYP105, UniProt F1SY96, EC 1.-.-.-
  Cofactors: heme
  Location: Membrane; Single-pass membrane protein
  Function: Cytochrome P450 monooxygenase that is able to use anthracene, carbazole, pyrene, phenanthrene and trans-stilbene as substrates for oxidation (PubMed:21938516). These multifunctional properties against a series of polycyclic aromatic hydrocarbons (PAHs) suggest that CYP105 would play important roles, at least in part, in fungal metabolic systems involved in xenobiotic detoxification (Probable).
  Evidence for the pathway: curator inference
Member: Cytochrome P450 monooxygenase 110, gene CYP110, UniProt F1SY99, EC 1.-.-.-
  Cofactors: heme
  Location: Membrane; Single-pass membrane protein
  Function: Cytochrome P450 monooxygenase that is able to use dehydroabietic acid and testosterone as substrates for oxidation, suggesting that the natural substrate(s) may be structurally related to steroid compounds.
  Evidence for the pathway: curator inference
Member: Cytochrome P450 monooxygenase 113, gene CYP113, UniProt F1SYA2, EC 1.-.-.-
  Cofactors: heme
  Location: Membrane; Single-pass membrane protein
  Function: Cytochrome P450 monooxygenase that is able to use 4-ethoxybenzoic acid as a substrate for oxidation.
  Evidence for the pathway: curator inference
Member: Cytochrome P450 monooxygenase 124, gene CYP124, UniProt F1SYB2, EC 1.-.-.-
  Cofactors: heme
  Location: Membrane; Single-pass membrane protein
  Function: Cytochrome P450 monooxygenase that is able to use trans-stilbene as a substrate for oxidation.
  Evidence for the pathway: curator inference
Member: Cytochrome P450 monooxygenase 128, gene CYP128, UniProt F1SYB6, EC 1.-.-.-
  Cofactors: heme
  Location: Membrane; Single-pass membrane protein
  Function: Cytochrome P450 monooxygenase that is able to use 7-ethoxycoumarin and testosterone as substrates for oxidation.
  Evidence for the pathway: curator inference
Member: Cytochrome P450 monooxygenase 136, gene CYP136, UniProt F1SYC2, EC 1.-.-.-
  Cofactors: heme
  Location: Membrane; Single-pass membrane protein
  Function: Cytochrome P450 monooxygenase that is able to use delta(6)-protoilludene as a substrate to produce delta(6)-protoilludene-5-ol.
  Evidence for the pathway: curator inference
Member: Cytochrome P450 monooxygenase 151, gene CYP151, UniProt F1SYD1, EC 1.-.-.-
  Cofactors: heme
  Location: Membrane; Single-pass membrane protein
  Function: Cytochrome P450 monooxygenase that is able to use dehydroabietic acid and testosterone as substrates for oxidation, suggesting that the natural substrate(s) may be structurally related to steroid compounds.
  Evidence for the pathway: curator inference
Member: Cytochrome P450 monooxygenase 169, gene CYP169, UniProt F1SYE5, EC 1.-.-.-
  Cofactors: heme
  Location: Membrane; Single-pass membrane protein
  Function: Cytochrome P450 monooxygenase that is able to use 7-ethoxycoumarin, carbazole, phenanthrene and trans-stilbene as substrates for oxidation.
  Evidence for the pathway: curator inference
Member: Cytochrome P450 monooxygenase 176, gene CYP176, UniProt F1SYF1, EC 1.-.-.-
  Cofactors: heme
  Location: Membrane; Single-pass membrane protein
  Function: Cytochrome P450 monooxygenase that is able to use delta(6)-protoilludene as a substrate to produce delta(6)-protoilludene-5-ol and an unidentified hydroxyprotoilludene (PubMed:30105900). Is also able to use phenanthrene as a substrate for oxidation (PubMed:21938516).
  Evidence for the pathway: curator inference
Member: Cytochrome P450 monooxygenase 197, gene CYP197, UniProt F1SYG6, EC 1.-.-.-
  Cofactors: heme
  Location: Membrane; Single-pass membrane protein
  Function: Cytochrome P450 monooxygenase that is able to use carbazole as a substrate for oxidation.
  Evidence for the pathway: curator inference
Member: Cytochrome P450 monooxygenase 205, gene CYP205, UniProt F1SYH0, EC 1.-.-.-
  Cofactors: heme
  Location: Membrane; Single-pass membrane protein
  Function: Cytochrome P450 monooxygenase that is able to use carbazole and phenanthrene as substrates for oxidation.
  Evidence for the pathway: curator inference
Member: Cytochrome P450 monooxygenase 208, gene CYP208, UniProt F1SYH1, EC 1.-.-.-
  Cofactors: heme
  Location: Membrane; Single-pass membrane protein
  Function: Cytochrome P450 monooxygenase that is able to use 7-ethoxycoumarin as a substrate for oxidation.
  Evidence for the pathway: curator inference
Member: Cytochrome P450 monooxygenase 212, gene CYP212, UniProt F1SYH4, EC 1.-.-.-
  Cofactors: heme
  Function: Cytochrome P450 monooxygenase that is able to use anthracene and pyrene as substrates for oxidation.
  Evidence for the pathway: curator inference
Member: Cytochrome P450 monooxygenase 215, gene CYP215, UniProt F1SYH7, EC 1.-.-.-
  Cofactors: heme
  Location: Membrane; Single-pass membrane protein
  Function: Cytochrome P450 monooxygenase that is able to use 7-ethoxycoumarin, anthracene, phenanthrene and trans-stilbene as substrates for oxidation.
  Evidence for the pathway: curator inference
Member: Cytochrome P450 monooxygenase 219, gene CYP219, UniProt F1SYI1, EC 1.-.-.-
  Cofactors: heme
  Function: Cytochrome P450 monooxygenase that is able to use testosterone, anthracene, carbazole, pyrene, phenanthrene and trans-stilbene as substrates for oxidation (PubMed:21938516). These multifunctional properties against a series of polycyclic aromatic hydrocarbons (PAHs) suggest that CYP219 would play important roles, at least in part, in fungal metabolic systems involved in xenobiotic detoxification (Probable).
  Evidence for the pathway: curator inference
Member: Cytochrome P450 monooxygenase 226, gene CYP226, UniProt F1SYI7, EC 1.-.-.-
  Cofactors: heme
  Location: Membrane; Single-pass membrane protein
  Function: Cytochrome P450 monooxygenase that is able to use anthracene, carbazole and phenanthrene as substrates for oxidation (PubMed:21938516). These multifunctional properties against a series of polycyclic aromatic hydrocarbons (PAHs) suggest that CYP226 would play important roles, at least in part, in fungal metabolic systems involved in xenobiotic detoxification (Probable).
  Evidence for the pathway: curator inference
Member: Cytochrome P450 monooxygenase 231, gene CYP231, UniProt F1SYI9, EC 1.-.-.-
  Cofactors: heme
  Location: Membrane; Single-pass membrane protein
  Function: Cytochrome P450 monooxygenase that is able to use anthracene, carbazole, pyrene, and phenanthrene as substrates for oxidation (PubMed:21938516). These multifunctional properties against a series of polycyclic aromatic hydrocarbons (PAHs) suggest that CYP231 would play important roles, at least in part, in fungal metabolic systems involved in xenobiotic detoxification (Probable).
  Evidence for the pathway: curator inference
Member: Cytochrome P450 monooxygenase 253, gene CYP253, UniProt F2ZAF9, EC 1.-.-.-
  Cofactors: heme
  Location: Membrane; Multi-pass membrane protein
  Function: Cytochrome P450 monooxygenase that is able to use delta(6)-protoilludene as a substrate to produce delta(6)-protoilludene-8-ol.
  Evidence for the pathway: curator inference

Pathway: Secondary metabolite biosynthesis in Postia placenta (strain ATCC 44394 / Madison 698-R) (Brown rot fungus) (Poria monticola).
